Pathway figure: Mechanism by which the circ-ZKSCAN1-miR-330-5p-FAM83A regulatory loop regulates lung cancer proliferation by inactivating MAPK signaling pathway
Paper: Circ-ZKSCAN1 regulates FAM83A expression and inactivates MAPK signaling by targeting miR-330-5p to promote non-small cell lung cancer progression. Yuanyong Wang, et al. Transl Lung Cancer Res. 2019 Dec;8(6):862-875. PMC6976350, F7
Text mining of the figure suggests these Homo sapiens genes: MAPK8, MAPK9, MAPK10, CRK, MAPK14, MAPK1, AIMP2, GRAP2, AHSA1, POLDIP2, MAPK11, MAPK12, MAPK13, MAPK3, ZKSCAN1

Caption: Schematic diagram of the mechanism by which the circ-ZKSCAN1-miR-330-5p-FAM83A regulatory loop regulates lung cancer proliferation by inactivating MAPK signaling pathway.
